Organism: Streptomyces coelicolor A3(2)
Source: Abasy Atlas

Targets (3):
- SCO1541, regulator: weak evidence
- SCO3926, regulator: weak evidence
- redD (SCO5877), transcriptional regulator RedD: weak evidence

Regulon: SCO3859 regulon
